Ligand: CAY10499
Type: synthetic organic

Targets:
Fatty acid amide hydrolase [FAAH] (inhibitor, inhibition; pIC50 7.8; human; PMID 25669350)
monoacylglycerol lipase [MGLL] (inhibitor, inhibition; pIC50 6.8; human; PMID 25669350)